# Methylcobalamin + N-Acetyldemethylphosphinothricin + S-Adenosyl-L-methionine <=> Vitamin B12 + N-Acetylphosphinothricin + 5'-Deoxyadenosine + L-Methionine
KEGG reaction R13412

Equation:
Methylcobalamin + N-Acetyldemethylphosphinothricin + S-Adenosyl-L-methionine <=> Vitamin B12 + N-Acetylphosphinothricin + 5'-Deoxyadenosine + L-Methionine

Compounds:
- S-Adenosyl-L-methionine (C00019, C15H22N6O5S)
- L-Methionine (C00073, C5H11NO2S)
- 5'-Deoxyadenosine (C05198, C10H13N5O3)
- Vitamin B12 (C05776, C62H88CoN13O14PR)
- Methylcobalamin (C06453, C63H91CoN13O14P)
- N-Acetyldemethylphosphinothricin (C17949, C6H12NO5P)
- N-Acetylphosphinothricin (C17952, C7H14NO5P)

Enzymes:
- N-acetyldemethylphosphinothricin P-methyltransferase (EC 2.1.1.326)
